superpathway of aromatic amino acid biosynthesis

Source: MetaCyc pathway diagram

Processes:
1. H2O + D-erythrose 4-phosphate + phosphoenolpyruvate <=> 3-deoxy-D-arabino-heptulosonate 7-phosphate + phosphate
   catalysed by: AroH (needs or is activated by Fe2+) (inhibited by trp); AroA (needs or is activated by Co2+, Cd2+) (inhibited by Cu2+, prephenate, p-hydroxymercuribenzoate, chorismate, 3-bromopyruvate); AroG (needs or is activated by Fe2+) (inhibited by ala, β-2-thienyl-D,L-Alanine, L-dihydrophenylalanine, 2-phospho-D-glycerate, phe, 3-methylphosphoenolpyruvate, 3-propylphosphoenolpyruvate, 2,3-diphospho-D-glycerate); AroF (inhibited by 3-deoxy-D-arabino-heptulosonate 7-phosphate, tyr, phosphate)
2. 3-deoxy-D-arabino-heptulosonate 7-phosphate => phosphate + 3-dehydroquinate
   catalysed by: AroB (needs or is activated by NAD+, Mn2+) (inhibited by NADH, Cu2+, Cd2+); pentafunctional AROM polypeptide; AroB (needs or is activated by Zn2+, Co2+, NAD+) (inhibited by NAD+, 3-deoxy-D-arabino-heptulosonate 7-phosphate, β-(2,6-anhydro-3-deoxy-D-arabino-heptulopyranosid)onate 7-phosphate, a oxygen substituted quinate, α-(2,6-anhydro-3-deoxy-D-arabino-heptulopyranosid)onate 7-phosphonate, DAHP-o-methyl glycoside, α-(2,6-anhydro-3-deoxy-D-arabino-heptulopyranosid)onate 7-phosphate)
3. 3-dehydroquinate <=> 3-dehydroshikimate + H2O
   catalysed by: QsuC; AroD; AroQ; AroD (inhibited by diethylpyrocarbonate, sodium tetrahydridoborate, succinate, 3-dehydroquinate, chloride, acetate); shikimate dehydrogenase [chloroplast]; periplasmic dehydroquinate dehydratase; QuiB; AroC; pentafunctional AROM polypeptide
4. NAD(P)H + 3-dehydroshikimate + H+ => shikimate + NAD(P)+
   catalysed by: YdiB
5. H+ + NADPH + 3-dehydroshikimate <=> shikimate + NADP+
   catalysed by: AroD; AroE; shikimate dehydrogenase [chloroplast]; pentafunctional AROM polypeptide
6. ATP + shikimate <=> H+ + ADP + shikimate 3-phosphate
   catalysed by: shikimate kinase; AroI (needs or is activated by Mg2+) (inhibited by prephenate, EDTA, shikimate 3-phosphate, ADP, chorismate, p-hydroxymercuribenzoate); AroL; AroK; pentafunctional AROM polypeptide
7. phosphoenolpyruvate + shikimate 3-phosphate <=> 5-enolpyruvoyl-shikimate 3-phosphate + phosphate
   catalysed by: AroA (needs or is activated by phosphoenolpyruvate) (inhibited by 3-bromopyruvate, glyphosate, PLP, pyruvate, 5-enolpyruvoyl-shikimate 3-phosphate); pentafunctional AROM polypeptide; AroE (needs or is activated by K+, Rb+, Cs+, Li+, ammonium, Na+) (inhibited by glyphosate)
8. 5-enolpyruvoyl-shikimate 3-phosphate => chorismate + phosphate
   catalysed by: AroC (needs or is activated by FMNH2) (inhibited by (6S)-6-fluoro-5-enolpyruvoylshikimate 3-phosphate, (6R)-6-fluoro-5-enolpyruvoylshikimate 3-phosphate); AroF
9. gln + chorismate <=> H+ + pyruvate + anthranilate + glu
   catalysed by: PhnAB (PhnA, PhnB); anthranilate synthase (TrpG, TrpE) (inhibited by trp); anthranilate synthase (anthranilate synthase β subunit, anthranilate synthase α subunit); anthranilate synthase (TrpG, TrpE); anthranilate synthase (TrpGD, TrpE); anthranilate synthase (TrpE, TrpD) (needs or is activated by Mg2+) (inhibited by 7-methyl-L-tryptophan, trp)
10. anthranilate + PRPP <=> diphosphate + N-(5-phosphoribosyl)-anthranilate
   catalysed by: TrpD; TrpGD
11. N-(5-phosphoribosyl)-anthranilate => 1-(o-carboxyphenylamino)-1'-deoxyribulose 5'-phosphate
   catalysed by: TrpF; TrpC
12. H+ + 1-(o-carboxyphenylamino)-1'-deoxyribulose 5'-phosphate => H2O + (1S,2R)-1-C-(indol-3-yl)glycerol 3-phosphate + CO2
   catalysed by: TrpC; TrpC (inhibited by phosphate); TrpC (inhibited by rCdRP, 5-fluoroanthranilate, anthranilate, 5-methylanthranilate, 4-methylanthranilate, 3-methylanthranilate)
13. (1S,2R)-1-C-(indol-3-yl)glycerol 3-phosphate <=> D-glyceraldehyde 3-phosphate + indole
   catalysed by: TrpA; IGL; BX1; TrpA (inhibited by indolepropanol phosphate)
14. ser + indole => trp + H2O
   catalysed by: TrpB; TrpB2; tryptophan synthase, beta subunit [plastid]; tryptophan synthase
15. chorismate <=> prephenate
   catalysed by: TyrA (inhibited by tyr, prephenate); chorismate mutase; chorismate mutase [chloroplast] (needs or is activated by trp [chloroplast]) (inhibited by tyr [chloroplast], phe [chloroplast]); AroA (inhibited by prephenate); PheA (inhibited by 2,4,6-trinitrobenzene sulfonate, (S)-2-hydroxyglutarate, prephenate, phe, citrate); AroH (inhibited by prephenate)
16. NAD+ + prephenate => NADH + CO2 + 4-hydroxyphenylpyruvate
   catalysed by: TyrA (inhibited by tyr); NovF
17. glu + 4-hydroxyphenylpyruvate <=> tyr + 2-oxoglutarate
   catalysed by: PhhC; tryptophan aminotransferase [cytoplasm]; tyrosine aminotransferase (inhibited by carboxymethoxylamine, α-aminooxy-β-phenylpropanoate, (R)-3- (3,4-dihydroxyphenyl)lactate); TyrB (needs or is activated by PLP) (inhibited by leu, 3-methyl-2-oxobutanoate, tyr); AroJ (inhibited by glu); AtrD; tyrosine aminotransferase; aromatic amino acid aminotransferase I; AspC; TAT; tyrosine aminotransferase (inhibited by α-aminooxy-β-phenylpropanoate, (R)-3- (3,4-dihydroxyphenyl)lactate, carboxymethoxylamine)
18. prephenate + H+ <=> CO2 + keto-phenylpyruvate + H2O
   catalysed by: PheA (needs or is activated by leu, met) (inhibited by phe, trp); PheC; PheA (inhibited by trans-aconitate, N-ethylmaleimide, chorismate, α-oxo-1-carboxy-5,6-dihydrothiopyranpropanoate S-oxide, α-oxo-1-carboxy-4-tetrahydrothiopyranpropanoate S-oxide, phe, 5,5'-dithio-bis-2-nitrobenzoate, cis-aconitate, tetranitromethane)
19. keto-phenylpyruvate + glu <=> phe + 2-oxoglutarate
   catalysed by: IlvE; TyrB (needs or is activated by PLP) (inhibited by leu, 3-methyl-2-oxobutanoate, tyr); AspC (needs or is activated by PLP) (inhibited by 2-methylaspartate, maleate); AroJ (inhibited by glu); tryptophan aminotransferase [cytoplasm]; phenylalanine transaminase; aromatic amino acid transaminase; HisC (needs or is activated by PLP) (inhibited by L-histidinol phosphate, phe, tyr); aromatic amino acid aminotransferase I

Identifier: COMPLETE-ARO-PWY
